GcvA regulon
Shewanella sp W3-18-1, RegPrecise 3

Biological process: Glycine metabolism
Effector: Glycine
Regulator family: LysR
Regulator locus tag: Sputw3181_2824
Regulog: GcvA - Shewanellaceae
Regulator type: Transcription factor
Regulation mode: activator (repressor)
Size: 11 genes in 7 operons
Method: comparative genomics reconstruction; positions are relative to the first gene's start codon

Regulated operons:
- SO3987. Site: ATTAGTATAACTAAT at -109 (score 5.6). Genes: SO3987 (Sputw3181_3492): hypothetical protein.
- SO3342. Site: ATTATTTTTTCTAAT at -85 (score 5). Genes: SO3342 (Sputw3181_1334): putative membrane protein.
- SO2753. Site: ATTAGCAAATCTAAT at -255 (score 5.3). Genes: SO2753 (Sputw3181_2420): Prolyl endopeptidase (EC 3.4.21.26).
- sdaA. Site: ATCAAAAAAACTAAT at -202 (score 4.4). Genes: sdaA (Sputw3181_1837): L-serine dehydratase 1 (EC 4.3.1.17).
- gcvT-gcvH-gcvP. Site: ATGAGAAAATCTAAT at -152 (score 5.5). Genes: gcvT (Sputw3181_0730): Aminomethyltransferase (glycine cleavage system T protein) (EC 2.1.2.10); gcvH (Sputw3181_0731): Glycine cleavage system H protein; gcvP (Sputw3181_0732): Glycine dehydrogenase [decarboxylating] (glycine cleavage system P protein) (EC 1.4.4.2).
- gcvA-SO1534. Site: ATTAGAAAAACTAAT at -38 (score 5.6). Genes: gcvA (Sputw3181_2824): Glycine cleavage system transcriptional activator GcvA; SO1534 (Sputw3181_2823): Predicted hydrolase of the alpha/beta-hydrolase fold.
- kbl-tdh. Site: ATTAGTTTTTATAAT at -148 (score 5). Genes: kbl (Sputw3181_0050): 2-amino-3-ketobutyrate coenzyme A ligase (EC 2.3.1.29); tdh (Sputw3181_0049): L-threonine 3-dehydrogenase (EC 1.1.1.103).
